PER3: pathway-derived functional interactions
Reactome functional interaction network. Organism: Homo sapiens.

PER3 is acted on by [activation] CSNK2A1, CSNK2A2, CSNK2B.
PER3 is acted on by [expression control] E2F6.
PER3 is functionally linked, without direction, to [catalysis, inhibition, same complex, shared input] CLOCK.
PER3 is functionally linked, without direction, to [same complex, shared input] BMAL1, CREBBP, CRY1, CRY2, CSNK1D, CSNK1E, KMT2A, PER1, PER2.
PER3 is inhibited by (-) [inhibition] PPP1CA, PPP1CB, PPP1CC.